Peptidoglycan biosynthesis in Arabidopsis thaliana
Subsystem of OptFlux repository model AraGEM, a genome-scale metabolic model of Arabidopsis thaliana. It holds 6 reactions and 5 genes.

1. glycosyl transferase family 28 protein, EC 2.4.1.227
   Undecaprenyl-diphospho-N-acetylmuramoyl-L-alanyl-D-glutamyl-L-lysyl-D-alanyl-D-alanine + UDP-N-acetyl-D-glucosamine => Undecaprenyl-diphospho-N-acetylmuramoyl-(N-acetylglucosamine)-L-alanyl-D-glutamyl-L-lysyl-D-alanyl-D-alanine + UDP  (cytosol)
   Genes: AT1G73740

2. glutamine synthetase, putative, EC 6.3.1.2
   ATP_c + Undecaprenyl-diphospho-N-acetylmuramoyl-(N-acetylglucosamine)-L-alanyl-D-glutamyl-L-lysyl-D-alanyl-D-alanine + NH3_c => ADP_c + Orthophosphate_c + Undecaprenyl-diphospho-N-acetylmuramoyl-(N-acetylglucosamine)-L-alanyl-D-glutaminyl-L-lysyl-D-alanyl-D-alanine  (cytosol)
   Genes: GLN1;5 [AT1G48470] or GLN1.3 [AT3G17820] or GS2 [AT5G35630] or GSR 1 [AT5G37600]

3. glycosyl transferase family 28 protein, EC 2.4.1.227
   Undecaprenyl-diphospho-N-acetylmuramoyl-L-alanyl-D-glutamyl-meso-2,6-diaminopimeloyl-D-alanyl-D-alanine + UDP-N-acetyl-D-glucosamine => Undecaprenyl-diphospho-N-acetylmuramoyl-(N-acetylglucosamine)-L-alanyl-D-glutamyl-meso-2,6-diaminopimeloyl-D-alanyl-D-alanine + UDP  (cytosol)
   Genes: AT1G73740

4. glutamine synthetase, putative, EC 6.3.1.2
   ATP_c + Undecaprenyl-diphospho-N-acetylmuramoyl-(N-acetylglucosamine)-L-alanyl-D-glutamyl-meso-2,6-diaminopimeloyl-D-alanyl-D-alanine + NH3_c => ADP_c + Orthophosphate_c + Undecaprenyl-diphospho-N-acetylmuramoyl-(N-acetylglucosamine)-L-alanyl-D-glutaminyl-meso-2,6-diaminopimeloyl-D-alanyl-D-alanine  (cytosol)
   Genes: GLN1;5 [AT1G48470] or GLN1.3 [AT3G17820] or GS2 [AT5G35630] or GSR 1 [AT5G37600]

5. glycosyl transferase family 28 protein, EC 2.4.1.227
   MurAc(oyl-L-Ala-D-gamma-Glu-L-Lys-D-Ala-D-Ala)-diphospho-undecaprenol + UDP-N-acetyl-D-glucosamine <=> Undecaprenyl-diphospho-N-acetylmuramoyl-(N-acetylglucosamine)-L-alanyl-gamma-D-glutamyl-L-lysyl-D-alanyl-D-alanine + UDP  (cytosol)
   Genes: AT1G73740

6. glutamine synthetase, putative, EC 6.3.1.2
   ATP_c + Undecaprenyl-diphospho-N-acetylmuramoyl-(N-acetylglucosamine)-L-alanyl-gamma-D-glutamyl-L-lysyl-D-alanyl-D-alanine + NH3_c => ADP_c + Orthophosphate_c + Undecaprenyl-diphospho-N-acetylmuramoyl-(N-acetylglucosamine)-L-alanyl-D-isoglutaminyl-L-lysyl-D-alanyl-D-alanine  (cytosol)
   Genes: GLN1;5 [AT1G48470] or GLN1.3 [AT3G17820] or GS2 [AT5G35630] or GSR 1 [AT5G37600]